Organism: Homo sapiens
EC: 2.3.3.10
Copies in the complex: 2

Function
This enzyme condenses acetyl-CoA with acetoacetyl-CoA to form HMG-CoA, which is the substrate for HMG-CoA reductase.

Reactions catalysed
Acetyl-CoA => 3-Hydroxy-3-methylglutaryl-CoA
Acetoacetyl-CoA + Acetyl-CoA => 3-Hydroxy-3-methylglutaryl-CoA
Adenosine triphosphate + L-Histidine + β-Alanine => Adenosine diphosphate + Phosphate + Carnosine
S-Adenosylmethionine + Hydrogen Ion => S-Adenosylmethioninamine + Carbon dioxide
Acetoacetyl-CoA + Acetyl-CoA + Water => 3-Hydroxy-3-methylglutaryl-CoA + Coenzyme A + Hydrogen Ion

Enzyme or complex: Hydroxymethylglutaryl-CoA synthase, cytoplasmic (HMGCS1, UniProt Q01581)